Curated chemical-gene interactions, Comparative Toxicogenomics Database
Organism: Rattus norvegicus

The compound results in decreased activity of protein:
- Dhodh (PMID 10658902)

The compound results in increased activity of protein:
- Nqo1 (PMID 17265417)

Compound: lawsone (MeSH C005090)
